ompF
Escherichia coli K-12 MG1655, RegulonDB 14.5

Location: 985894-986982, reverse strand
Promoter sequences: the transcription start is the capital letter

Genes in order:
1. ompF (b0929): outer membrane porin F

Transcription units:
- ompF, from promoter ompFp2 (sigma38), start -110 from ompF, sequence ctttatctttgtagcactttcacggtagcgaaacgttagtttgaatggaaagatgcctgcAgacacataaagacaccaaac; activated by PhoB-phosphorylated, OmpR-P, IHF, EnvY, CRP-cyclic-AMP, [2Fe-2S] cluster; repressed by DNA-binding transcriptional regulator RstA-phosphorylated, OmpR-P, IHF, CpxR-phosphorylated, RybB, MicF; ends at a mapped terminator. Unrated evidence, PMID 6304064, 31964733, 23274360, 21398557, 17426813.
- ompF, from promoter ompFp (sigma70), start -110 from ompF, sequence ctttatctttgtagcactttcacggtagcgaaacgttagtttgaatggaaagatgcctgcAgacacataaagacaccaaac; activated by PhoB-phosphorylated, [2Fe-2S] cluster, CRP-cyclic-AMP, EnvY, IHF, OmpR-P; repressed by CpxR-phosphorylated, OmpR-P, IHF, DNA-binding transcriptional regulator RstA-phosphorylated, MicF, RybB; ends at a mapped terminator. Unrated evidence, PMID 6304064, 31964733, 23274360, 21398557, 17426813.
